One subsystem of Published model mus_musculus, a genome-scale metabolic model of an organism that the file does not name: 9 reactions.
The model file names no subsystems; reactions are grouped by the subsystem or pathway that their identifiers have in BiGG, VMH, KEGG or MetaCyc, so a group may be only a fragment of its pathway.

1. (R)-Mevalonate:NADP+ oxidoreductase (CoA acylating)
   2 NADPH + 2 H+ + (S)-3-Hydroxy-3-methylglutaryl-CoA -> (R)-Mevalonate  (cytosol)

2. ATP:(R)-mevalonate 5-phosphotransferase
   ATP + (R)-Mevalonate -> ADP + (R)-5-Phosphomevalonate  (cytosol)

3. ATP:(R)-5-phosphomevalonate phosphotransferase
   ATP + (R)-5-Phosphomevalonate -> ADP + (R)-5-Diphosphomevalonate  (cytosol)

4. ATP:(R)-5-diphosphomevalonate carboxy-lyase (dehydrating)
   ATP + (R)-5-Diphosphomevalonate -> ADP + CO2 + Isopentenyl diphosphate  (cytosol)

5. Isopentenyl-diphosphate delta3-delta2-isomerase
   Isopentenyl diphosphate <-> Dimethylallyl diphosphate  (cytosol)

6. Dimethylallyl-diphosphate:isopentenyl-diphosphate
   Isopentenyl diphosphate + Dimethylallyl diphosphate -> Pyrophosphate + Geranyl diphosphate  (cytosol)

7. Geranyl-diphosphate:isopentenyl-diphosphate geranyltrans-transferase
   Isopentenyl diphosphate + Geranyl diphosphate -> Pyrophosphate + trans,trans-Farnesyl diphosphate  (cytosol)

8. trans,trans-Farnesyl-diphosphate:isopentenyl-diphosphate
   Isopentenyl diphosphate + trans,trans-Farnesyl diphosphate -> Pyrophosphate + Geranylgeranyl diphosphate  (cytosol)

9. Geranylgeranyl diphosphate:Isopentenyl diphosphate geranylgeranyl
   Isopentenyl diphosphate + trans,trans,cis-Geranylgeranyl diphosphate <-> Pyrophosphate + Dehydrodolichol diphosphate  (cytosol)

Subsystem: Terpenoid backbone biosynthesis